A biosynthetic gene cluster
Organism: Streptomyces sp. (NCBI taxon 1931)
Biosynthetic class: NRPS, Type I
Locus: MN068049.1
Annotation: completeness unknown, quality questionable.

Genes, in cluster order
- speR (QED55413.1; 597 aa, + strand): SARP transcriptional regulator. predicted role: regulatory
- speH (QED55414.1; 308 aa, - strand): alpha-ketoglutarate dependent oxygenase. predicted role: biosynthetic, additional; domain order TauD
- speJ (QED55415.1; 176 aa, + strand): flavin-dependent monooxygenase. predicted role: biosynthetic, additional
- speE (QED55416.1; 93 aa, - strand): acyl carrier protein. predicted role: biosynthetic, additional; domain order PKS_PP
- speF (QED55417.1; 560 aa, - strand): acyl-CoA dehydrogenase. predicted role: biosynthetic, additional; domains Acyl-CoA_dh_1
- speG (QED55418.1; 610 aa, - strand): acyl-CoA dehydrogenase. predicted role: biosynthetic, additional; domains Acyl-CoA_dh_M, Acyl-CoA_dh_1
- speD (QED55419.1; 593 aa, - strand): fatty-acyl AMP ligase. predicted role: biosynthetic, additional; domain order CAL_domain
- speI (QED55420.1; 314 aa, - strand): alpha-ketoglutarate dependent oxygenase. predicted role: biosynthetic, additional; domain order TauD
- speC (QED55421.1; 3867 aa, - strand): nonribosomal peptide synthetase. predicted role: biosynthetic; domain order Condensation_LCL - AMP-binding - PCP - Condensation_LCL - AMP-binding - PCP - Condensation_LCL - AMP-binding - nMT - PCP - Thioesterase
- speB (QED55422.1; 4213 aa, - strand): nonribosomal peptide synthetase. predicted role: biosynthetic; domain order NRPS-COM_Nterm - Cglyc - AMP-binding - PCP - Condensation_LCL - AMP-binding - PCP - Condensation_LCL - AMP-binding - PCP - Condensation_LCL - AMP-binding - PCP
- speA (QED55423.1; 6986 aa, - strand): nonribosomal peptide synthetase. predicted role: biosynthetic; domain order Condensation_Starter - AMP-binding - PCP - Condensation_DCL - PCP - Condensation_DCL - AMP-binding - PCP - PCP - Epimerization - TIGR01720 - Condensation_DCL - AMP-binding - PCP - Condensation_LCL - AMP-binding - PCP - Condensation_LCL - AMP-binding - PCP - Epimerization - TIGR01720
- speK (QED55424.1; 519 aa, - strand): alpha/beta hydrolase. predicted role: biosynthetic, additional; domains PF00561

Assembly line
Modules named Unk have no recorded position, so they may be out of order or listed twice.
Module Unk01 on speC (NRPS type1): adenylation selecting glycine [Sequence-based prediction [PMID 31381320]]
Module Unk02 on speC (NRPS type1): adenylation selecting alanine [Sequence-based prediction [PMID 31381320]]
Module Unk03 on speC (NRPS type1): adenylation selecting glycine [Sequence-based prediction [PMID 31381320]]
Module Unk04 on speB (NRPS type1): adenylation selecting aspartic acid [Sequence-based prediction [PMID 31381320]]
Module Unk05 on speB (NRPS type1): adenylation selecting glycine [Sequence-based prediction [PMID 31381320]]
Module Unk06 on speB (NRPS type1): adenylation selecting proline [Sequence-based prediction [PMID 31381320]]
Module Unk07 on speB (NRPS type1): adenylation selecting glycine [Sequence-based prediction [PMID 31381320]]
Module Unk08 on speA (NRPS type1): adenylation selecting glycine [Structure-based inference; Sequence-based prediction]
Module Unk09 on speA (NRPS type1): adenylation selecting aspartic acid [Structure-based inference; Sequence-based prediction]
Module Unk10 on speA (NRPS type1): adenylation selecting tyrosine [Structure-based inference; Sequence-based prediction]
Module Unk11 on speA (NRPS type1): adenylation selecting threonine [Structure-based inference; Sequence-based prediction]
Module Unk12 on speA (NRPS type1): adenylation selecting leucine [Structure-based inference; Sequence-based prediction]

References: doi:10.1021/acs.jnatprod.9b00074, PMID 31381320

This cluster makes sarpeptin A, sarpeptin B (MIBiG BGC0001984).

Compounds
- sarpeptin A
- sarpeptin B